Relations of Homo sapiens FAM200B in Comparative Toxicogenomics Database, through Pathway Commons
Pathway Commons computed the links between genes from records about chemicals. Many just mean that two genes share a chemical or a treatment in the cited papers.

FAM200B has its expression controlled by NOG [PMID 27188386].
FAM200B is affected by N(alpha)-methyl-L-tryptophan [PMID 31054353]; Resveratrol [PMID 23557933]; aflatoxin B1 [PMID 27153756]; all-trans-retinoic acid [PMID 33167477]; aristolochic acid A [PMID 33212167]; cyclosporin A [PMID 25562108]; dicrotophos [PMID 28302478]; dorsomorphin [PMID 27188386]; ethyl methanesulfonate [PMID 23649840]; formaldehyde [PMID 23649840]; methyl methanesulfonate [PMID 23649840]; methylarsonous acid [PMID 23487506]; methylmercury chloride [PMID 28001369]; nickel atom [PMID 24768652]; ozone [PMID 35430440]; panobinostat [PMID 26272509, 27188386]; perfluorononanoic acid [PMID 25812627]; perfluorooctane-1-sulfonic acid [PMID 25812627]; phenylmercury acetate [PMID 26272509, 27188386]; potassium chromate [PMID 22714537]; temozolomide [PMID 31758290]; trichostatin A [PMID 26272509, 27188386]; urethane [PMID 28818685]; valproic acid [PMID 23179753, 24383497, 24935251, 26272509, 27188386, 28001369].